Mesaconate (cpd01194) in ModelSEED biochemistry

formula C5H4O4, charge -2, mass 128.0; SMILES C/C(=C\C(=O)[O-])C(=O)[O-]; InChIKey HNEGQIOMVPPMNR-NSCUHMNNSA-L

Synonyms: (2E)-2-methylbut-2-enedioate; (E)-2-methyl-2-butanedionic acid; (E)-2-Methyl-2-butenedioic acid; 2-Methylfumarate; 2-methylfumarate; Mesaconic acid; Methylfumaric acid; mesaconic acid

KEGG C01732; MetaCyc MESACONATE; ChEBI 36986; BiGG mescon

Formed in:
- S-Citramalate <=> H2O + Mesaconate (rxn02622, EC 4.2.1.34)
- H2O + Mesaconyl-CoA => CoA + H+ + Mesaconate (rxn02624)
- L-threo-3-Methylaspartate <=> NH3 + Mesaconate (rxn02625, EC 4.3.1.2)
Consumed in:
- H2O + Mesaconate <=> L-threo-3-Methylmalate (rxn02623)
- Succinyl-CoA + Mesaconate <=> Succinate + Mesaconyl-CoA (rxn22497)